PSP metabolic pathway over the duration of storage and the relative abundance of identified metabolites
Quality changes in perilla seed powder related to storage duration and temperature. Yejin Son, et al. J Food Sci Technol. 2020 Jan;57(1):263-273. PMC6952498, F4

Schematic representation of the PSP metabolic pathway over the duration of storage and the relative abundance of identified metabolites. The horizontal axis shows the normalized intensity. Different letters appearing within the same week indicated significant differences at p < 0.05
